Organism: Parasynechococcus marenigrum (strain WH8102)

Member: 1,4-dihydroxy-2-naphthoyl-CoA hydrolase, gene SYNW2301, UniProt Q7U3X6, EC 3.1.2.28
  1,4-dihydroxy-2-naphthoyl-CoA + H2O = 1,4-dihydroxy-2-naphthoate + CoA + H(+) [RHEA:26309]
  Function: Catalyzes the hydrolysis of 1,4-dihydroxy-2-naphthoyl-CoA (DHNA-CoA) to 1,4-dihydroxy-2-naphthoate (DHNA), a reaction involved in phylloquinone (vitamin K1) biosynthesis.
  Evidence for the pathway: by sequence model
Member: 2-succinyl-5-enolpyruvyl-6-hydroxy-3-cyclohexene-1-carboxylate synthase, gene menD (SYNW0997), UniProt Q7U7I5, EC 2.2.1.9
  isochorismate + 2-oxoglutarate + H(+) = 5-enolpyruvoyl-6-hydroxy-2-succinyl-cyclohex-3-ene-1-carboxylate + CO2 [RHEA:25593]
  Cofactors: Mg(2+), Mn(2+), thiamine diphosphate
  Function: Catalyzes the thiamine diphosphate-dependent decarboxylation of 2-oxoglutarate and the subsequent addition of the resulting succinic semialdehyde-thiamine pyrophosphate anion to isochorismate to yield 2-succinyl-5-enolpyruvyl-6-hydroxy-3-cyclohexene-1-carboxylate (SEPHCHC).
  Evidence for the pathway: by sequence model

Pathway: phylloquinone biosynthesis (cofactor biosynthesis) in Parasynechococcus marenigrum (strain WH8102).
